Candidate Homo sapiens genes, from OCR of the figure and alias matching: PRICKLE1, SNAR-E, SHANK3, DLGAP2, PTEN, MTOR, ELMO1, SYNGAP1, MECP2, DYRK1A, CTTNBP2, CNTNAP2, NCAM2, ADNP, MYO16, BDNF, STXBP5

Caption: Schematic illustration of how autism-risk genes regulate neuronal structure and their sites of action. An illustration of a dendritic segment containing a dendrite and a dendritic spine is enlarged from the box region on the left and shown on the right. Microtubules (green) and actin filaments (blue) are two major cytoskeletons found in dendrites and dendritic spines, respectively. Autism-risk genes (in bold font) are categorized by their main function and color coded accordingly. (1) Cytoskeletal proteins (gray rounded rectangular box): MYO16, CTTNBP2, and ADNP, directly regulate actin and microtubule function to control dendritic spine and neurite stability. ELMO1 and SYNGAP1 regulate actin dynamics to control spine stability via small RhoGTPases. (2) Adhesion molecules (colored rectangular box): Cadherins (CDHs), protocadherins (PCDHs), and neurexin (NRXN)-neuroligin (NLGN) complex, as well as surface receptors, NTRK, GRIK, and NMDAR, act at synapses to regulate synaptic function. NCAM2 and CNTNAP2, also have functions in regulating neurite outgrowth. (3) Signaling molecules (blue ellipse shape): CDKL5, DYRK1A, and PTEN regulate several signaling pathways to maintain the stability of dendritic structures. (4) Scaffolding proteins (yellow polygon): SHANK3 and DLGAP2, locate at post-synaptic density and tightly associate with PSD95 and other signaling molecules to regulate spine stability and synaptic plasticity. (5) Synaptic proteins (pink ellipse shape): STXBP5 and PRICKLE1 not only regulate synaptic vesicle release, but also play a role in regulating neurite outgrowth. (6) Syndromic molecules (clear rectangular box): FMRP and UBE3A regulate the structural stability of neurons via the regulation of protein synthesis or binding with other molecules in dendritic spines. MECP2 mainly functions in the nucleus and regulates transcription of many genes to in turn affecting the structural stability of neurons. TSC1/2 regulates the mTOR pathway and cytoskeletal machinery to maintain dendritic stability.
Paper: A Subset of Autism-Associated Genes Regulate the Structural Stability of Neurons. Yu-Chih Lin, et al. Front Cell Neurosci. 2016;10:263. PMC5112273, F2
Pathway figure: How autism-risk genes regulate neuronal structure and their sites of action
